Tirapazamine
Mus musculus, Comparative Toxicogenomics Database, MeSH D000077704

Interactions in context:
- TRP53 protein mutant form results in increased susceptibility to Tirapazamine (PMID 16012721)
